L-methionine biosynthesis via salvage pathway in Treponema pallidum (strain DSM 117211 / Nichols)

Class: Amino-acid biosynthesis

Sub-pathway: S-methyl-5-thio-alpha-D-ribose 1-phosphate from S-methyl-5'-thioadenosine (hydrolase route)
Step 1 of 2: 5'-methylthioadenosine/S-adenosylhomocysteine nucleosidase, gene mtnN (TP_0170), UniProt P96122, EC 3.2.2.9
  S-adenosyl-L-homocysteine + H2O = S-(5-deoxy-D-ribos-5-yl)-L-homocysteine + adenine [RHEA:17805]
  S-methyl-5'-thioadenosine + H2O = 5-(methylsulfanyl)-D-ribose + adenine [RHEA:13617]
  5'-deoxyadenosine + H2O => 5-deoxy-D-ribose + adenine [RHEA:29859]
  Evidence for the pathway: by similarity
